Reaction: Reduced glutathione + 4-Methoxyphenylglyoxal <-> 4-Methoxy-S-mandelylglutathione (SABIO-RK)

Rattus norvegicus: lactoylglutathione lyase (EC 4.4.1.5), Glo1 (Q6P7Q4). Source: Purification and kinetic study of glyoxalase-I from rat liver, erythrocytes, brain and kidney (PMID 953039).
  Reduced glutathione + 4-Methoxyphenylglyoxal => 4-Methoxy-S-mandelylglutathione; tissue liver; rate law Michaelis-Menten; pH 7, 25 °C; Km(4-Methoxyphenylglyoxal) 1e-05 M, concentration(Reduced glutathione) 0.003 M, concentration(4-Methoxyphenylglyoxal) 0 to 0.003 M, Vmax 0.004917 mol s^-1 g^-1
  4-Methoxyphenylglyoxal + Reduced glutathione => 4-Methoxy-S-mandelylglutathione; tissue erythrocyte; rate law Michaelis-Menten; pH 7, 25 °C; concentration(Reduced glutathione) 0.003 M, Vmax 0.01208 mol s^-1 g^-1, concentration(4-Methoxyphenylglyoxal) 0 to 0.003 M, Km(4-Methoxyphenylglyoxal) 1e-05 M